doc2a (ZFIN:ZDB-GENE-090706-1)
Organism: Danio rerio
Type: Gene Ontology causal activity model

Annotated activities:
- doc2a acts causally upstream of or within multicellular organism growth [genetic interaction: PMID 28934389]
- doc2a acts causally upstream of or within brain development [mutant phenotype: PMID 22566537]